Regulon: SO4468 regulon
Species: Shewanella amazonensis SB2B
Database: RegPrecise 3
Regulator family: TetR
Regulator locus tag: Sama_0476
Regulog: SO4468 - Shewanellaceae
Regulator type: Transcription factor
Regulation mode: repressor
Size: 2 genes in 2 operons
Method: comparative genomics reconstruction; positions are relative to the first gene's start codon

Regulated operons:
- Sden_1387. Site: CTAGACGACTGGTCTAATTT at -37 (score 5.6). Genes: Sden_1387 (Sama_0475): Putative oxidoreductase YncB.
- SO4468. Site: CTAGACGACTGGTCTAATCG at -37 (score 5.6). Genes: SO4468 (Sama_0476): Transcriptional regulator, TetR family.
